GNG10: pathway-derived functional interactions
Reactome functional interaction network. Organism: Homo sapiens.

- GNG10 acts on [catalysis] ADCY2, ADCY5, ADCY6, CACNA1A, CACNA1B, CACNA1E, GARNL3, GRK2, GRK3, KCNJ3, KCNJ5, KCNJ6, KCNJ9, RAP1GAP.
- GNG10 is acted on by [catalysis] GCG, GCGR, GRK5, PDC.
- GNG10 is functionally linked, without direction, to [same complex, shared input] ADORA3, ADRA2B, ADRA2C, ADRB1, ADRB2, ADRB3, BDKRB1, BDKRB2, CCL18, CCL20, CCL21, CCL26, CCL27, CHRM1, CHRM2, CHRM3, CHRM4, CHRM5, CX3CL1, DRD2, DRD4, GNAI1, GNAI2, GNAI3, GNAL, GNAO1, GNAQ, GNAT1, GRM1, GRM2, GRM3, GRM4, GRM5, GRM6, GRM7, GRM8, HRH2, HTR1A, HTR1B, HTR1D, HTR1E, HTR1F, HTR4, HTR5A, HTR6, HTR7, OPRD1, OPRK1, OPRL1, OPRM1, RHO, SSTR1, SSTR2, SSTR3, SSTR4, SSTR5.
- GNG10 is functionally linked, without direction, to [same complex] C5AR1, CCR1, CCR10, CCR4, CCR6, CCR7, CCR8, CXCR2, CXCR4, CXCR6, GNA11, GNA14, GNA15, GNAS, GNB1, GNB2, GNB3, GNB4, GNB5.
- GNG10 is inhibited by (-) [inhibition] GPSM2.